RHEA:50712: tetracycline 7-halogenase

Enzyme classification: EC 1.14.19.49, tetracycline 7-halogenase
Equation: tetracycline + FADH2 + chloride + O2 = 7-chlorotetracycline + FAD + 2 H2O + H(+)
Left side:
- tetracycline [tetracycline zwitterion]: CHEBI:77932; formula C22H24N2O8, charge 0; SMILES C[NH+](C)[C@@H]1C([O-])=C(C(N)=O)C(=O)[C@@]2(O)C(O)=C3C(=O)c4c(O)cccc4[C@@](C)(O)[C@H]3C[C@@H]12
- FADH2 [FADH2(2−)]: CHEBI:58307; formula C27H33N9O15P2, charge -2; SMILES Cc1cc2c(cc1C)N(C[C@H](O)[C@H](O)[C@H](O)COP(=O)([O-])OP(=O)([O-])OC[C@H]1O[C@@H](n3cnc4c(N)ncnc43)[C@H](O)[C@@H]1O)c1[nH]c(=O)[nH]c(=O)c1N2
- chloride: CHEBI:17996; formula Cl, charge -1; SMILES [Cl-]
- O2 [dioxygen]: CHEBI:15379; formula O2, charge 0; SMILES O=O
Right side:
- 7-chlorotetracycline [chlortetracycline(1−)]: CHEBI:133598; formula C22H22ClN2O8, charge -1; SMILES C[NH+](C)[C@@H]1C([O-])=C(C(N)=O)C(=O)[C@@]2(O)C(O)=C3C(=O)c4c([O-])ccc(Cl)c4[C@@](C)(O)[C@H]3C[C@@H]12
- FAD [FAD(3−)]: CHEBI:57692; formula C27H30N9O15P2, charge -3; SMILES Cc1cc2nc3c(=O)[n-]c(=O)nc-3n(C[C@H](O)[C@H](O)[C@H](O)COP(=O)([O-])OP(=O)([O-])OC[C@H]3O[C@@H](n4cnc5c(N)ncnc54)[C@H](O)[C@@H]3O)c2cc1C
- H(+) [hydron]: CHEBI:15378; formula H, charge 1; SMILES [H+]
- 2 x H2O [water]: CHEBI:15377; formula H2O, charge 0; SMILES O
Reaction SMILES (left to right): [H][C@]12C[C@@]3([H])[C@H]([NH+](C)C)C([O-])=C(C(N)=O)C(=O)[C@@]3(O)/C(O)=C\1C(=O)C1=C(O)C=CC=C1[C@@]2(C)O.CC1=CC2=C(C=C1C)N(C[C@H](O)[C@H](O)[C@H](O)COP(=O)([O-])OP(=O)([O-])OC[C@H]1O[C@@H](N3C=NC4=C3N=CN=C4N)[C@H](O)[C@@H]1O)C1=C(N2)C(=O)NC(=O)N1.[Cl-].O=O>>[H][C@]12C[C@@]3([H])[C@H]([NH+](C)C)C([O-])=C(C(N)=O)C(=O)[C@@]3(O)C(O)=C1C(=O)C1=C([O-])C=CC(Cl)=C1[C@@]2(C)O.CC1=CC2=C(C=C1C)N(C[C@H](O)[C@H](O)[C@H](O)COP(=O)([O-])OP(=O)([O-])OC[C@H]1O[C@@H](N3C=NC4=C3N=CN=C4N)[C@H](O)[C@@H]1O)C1=NC(=O)[N-]C(=O)C1=N2.[H]O[H].[H]O[H].[H+]
Status: approved, chemically balanced.
Cross-references: MetaCyc RXN-17996; KEGG R11478

Enzymes curated in Swiss-Prot (1 proteins, 1 organisms):
- Kitasatospora aureofaciens (Streptomyces aureofaciens): ctcP, Tetracycline 7-halogenase (A0A1E7MYN1; experimental; PMID:23800859)

Literature: PMID:7612997, PMID:23800859
